Regulated entity: SACM1L
Type: protein
Organism: Homo sapiens
Identifier: Q9NTJ5
Protein name: Phosphatidylinositol-3-phosphatase SAC1

Curated causal relations that act on it:
1. TFEB (Transcription factor EB) increases the expression of SACM1L by transcriptional regulation (indirect).
  Evidence (PMID 30145926): Inhibition of DNM or dynein-mediated endocytic trafficking for up to 1 h resulted in translocation of TFEB-GFP to the nucleus in P8B11-HeLa cells (Figure 5(a-c) and a correlated increase in transcription of TFEB-target genes, including MAP1LC3/LC3, SQSTM1, MCOLN1, CTSB, CTSF, and TFEB